Operon: De Novo Purine Nucleotide Biosynthesis Inactivation (SMP0002204, PW002272)

Organism: Escherichia coli
Category: Protein

Summary
The de novo purine nucleotide biosynthesis operon consists of the following genes: cvpA, purF and ubiX followed by a Rho-Independent terminator. This operon is regulated by a PurR-hypoxanthine DNA-binding transcriptional repressor which represses the transcription of the operon.

Reactions and transport
1. PurR (purR) + Hypoxanthine => PurR-Hypoxanthine DNA-binding transcriptional repressor (purR)

Proteins
purR transcriptional repressor (purR, P0ACP7)

Metabolites
Hypoxanthine